RHEA:62716: stemphyloxin I = stemphyloxin II

Participants:
- stemphyloxin I: CHEBI:145070; formula C21H34O6, charge 0; SMILES CC[C@@H](CO)[C@@H]1[C@](C)(C(=O)/C=C\O)[C@H]2[C@H](C)C[C@@](C)(O)C[C@@H]2C(=O)[C@@]1(C)O
- stemphyloxin II: CHEBI:145066; formula C21H34O6, charge 0; SMILES CC[C@@H](CO)[C@@H]1[C@]2(C)C(=O)/C(=C\O)[C@@](O)([C@H]3C[C@](C)(O)C[C@@H](C)[C@@H]32)[C@@]1(C)O
Reaction SMILES (left to right): [H][C@]12[C@H](C)C[C@@](C)(O)C[C@]1([H])C(=O)[C@@](C)(O)[C@H]([C@@H](CC)CO)[C@]2(C)C(=O)/C=C\O>>[H][C@]12C[C@](C)(O)C[C@@]([H])(C)[C@]1([H])[C@@]1(C)C(=O)/C(=C\O)[C@]2(O)[C@@](C)(O)[C@]1([H])[C@@H](CC)CO
Status: approved, chemically balanced.

Enzymes curated in Swiss-Prot (1 proteins, 1 organisms):
- Parastagonospora nodorum (strain SN15 / ATCC MYA-4574 / FGSC 10173) (Glume blotch fungus) (Phaeosphaeria nodorum): sthB, FAD-linked oxidoreductase sthB (Q0UK53; physiological direction left-to-right; experimental; PMID:31553484)

Literature: PMID:31553484
